DKDI (cpd02631) in ModelSEED biochemistry

formula C6H8O5, charge 0, mass 160.0; SMILES O=C1C[C@@H](O)[C@H](O)[C@@H](O)C1=O; InChIKey SHFQRUVRUBHHRE-CJPQEGFPSA-N

Synonyms: (3R,4S,5R)-3,4,5-Trihydroxy-1,2-cyclohexanedione; (3R,4S,5R)-3,4,5-trihydroxycyclohexane-1,2-dione; 3,5/4-Trihydroxycyclohexa-1,2-dione; 3,5/4-trihydroxycyclohexa-1,2-dione; 3D-(3,5/4)-Trihydroxycyclohexa-1,2-dione; 3D-(3,5/4)-Trihydroxycyclohexane-1,2-dione; 3D-(3,5/4)-trihydroxycyclohexane-1,2-dione; 3D-3,5/4-trihydroxycyclohexane-1,2-dione

KEGG C04287; MetaCyc CPD-1133; ChEBI 28446; BiGG dkdi

Formed in:
- 2-Inosose => H2O + DKDI (rxn02007, EC 4.2.1.44)
- H+ + 5-Deoxy glucuronic acid => H2O + DKDI (rxn12147, EC 3.7.1.-, 3.7.1.22)
- 1-Keto-D-chiro-inositol => H2O + DKDI (rxn20222, EC 4.2.1.44)
- H+ + 5-Dehydro-2-deoxy-D-gluconate => H2O + DKDI (rxn44677)
Consumed in:
- H2O + DKDI <=> H+ + DKH (rxn03931, EC 3.7.1.-)